Molybdopterin biosynthesis
Bacteria and Archaea, COG database 2024

Orthologous groups:
- MoeA: Molybdopterin Mo-transferase (molybdopterin biosynthesis) (COG0303; category coenzyme transport and metabolism; PMID 18801996, 32239579; PDB 2NQU)
- MoaE: Molybdopterin synthase catalytic subunit MoaE (COG0314; category coenzyme transport and metabolism; PMID 32239579; PDB 1FM0)
- MoaC: Molybdenum cofactor biosynthesis enzyme MoaC (COG0315; category coenzyme transport and metabolism; PMID 32239579; PDB 1EKR)
- ThiF: Molybdopterin or thiamine biosynthesis adenylyltransferase (COG0476; category coenzyme transport and metabolism; PMID 32239579; PDB 1ZUD)
- MoaB: Molybdopterin adenylyltransferase MoaB/MogA (COG0521; category coenzyme transport and metabolism; PMID 32239579; PDB 1DI6)
- ModA: ABC-type molybdate transport system, periplasmic Mo-binding protein ModA (COG0725; category inorganic ion transport and metabolism; PDB 1AMF)
- MobA: Molybdopterin-guanine dinucleotide biosynthesis protein A (COG0746; category coenzyme transport and metabolism; PMID 32239579; PDB 1E5K)
- MobB: Molybdopterin-guanine dinucleotide biosynthesis protein (COG1763; category coenzyme transport and metabolism; PMID 32239579; PDB 1NP6)
- MoaD: Molybdopterin synthase sulfur carrier subunit MoaD (COG1977; category coenzyme transport and metabolism; PMID 32239579; PDB 1FM0)
- MoaA: GTP 3',8-cyclase (molybdenum cofactor biosynthesis protein MoaA) (COG2896; category coenzyme transport and metabolism; PDB 1TV7)
- ModC: ABC-type molybdate transport system, ATPase component ModC (COG4148; category inorganic ion transport and metabolism)
- ModB: ABC-type molybdate transport system, permease component ModB (COG4149; category inorganic ion transport and metabolism)
